tributyltin
Opsanus tau, Comparative Toxicogenomics Database, MeSH C011559

Effects on cell and tissue processes:
- 1-Methyl-3-isobutylxanthine inhibits the reaction [tributyltin results in increased reactive oxygen species biosynthetic process], in Macrophages (PMID 1723051)
- Indomethacin inhibits the reaction [tributyltin results in increased reactive oxygen species biosynthetic process], in Macrophages (PMID 1723051)
- Masoprocol inhibits the reaction [tributyltin results in increased reactive oxygen species biosynthetic process], in Macrophages (PMID 1723051)
- Sodium Benzoate inhibits the reaction [tributyltin results in increased reactive oxygen species biosynthetic process], in Macrophages (PMID 1723051)
- tributyltin results in increased reactive oxygen species biosynthetic process, in Macrophages (PMID 1723051)
- Trifluoperazine inhibits the reaction [tributyltin results in increased reactive oxygen species biosynthetic process], in Macrophages (PMID 1723051)
- Verapamil inhibits the reaction [tributyltin results in increased reactive oxygen species biosynthetic process], in Macrophages (PMID 1723051)
